Planteose (cpd02400) in ModelSEED biochemistry

formula C18H32O16, charge 0, mass 504.0; SMILES OC[C@H]1O[C@H](OC[C@H]2O[C@@](CO)(O[C@H]3O[C@H](CO)[C@@H](O)[C@H](O)[C@H]3O)[C@@H](O)[C@@H]2O)[C@H](O)[C@@H](O)[C@H]1O; InChIKey NIBVDXPSJBYJFT-ZQSKZDJDSA-N

Synonyms: 6(F)-alpha-D-galactosylsucrose; 6F-alpha-D-Galactosylsucrose; 6F-alpha-D-galactosylsucrose; alpha-D-galactopyranosyl-(1->6)-beta-D-fructofuranosyl alpha-D-glucopyranoside

KEGG C03848, G09080; MetaCyc CPD-454; ChEBI 17332

Formed in:
- UDP-galactose + Sucrose <=> UDP + H+ + Planteose (rxn00581, EC 2.4.1.167)
- Sucrose + UDP-D-galactopyranose <=> UDP + H+ + Planteose (rxn46059, EC 2.4.1.167)